MNXR109580: R05432

Reaction: 2 indan-1-one (MNXM1480) + O2 (MNXM735438) + 2 NADPH (MNXM738702) = 2 3,4-dihydrocoumarin (MNXM2778) + 2 NADP(+) (MNXM5)
Not balanced or not checked.
EC numbers: 1.14.12.-

The same reaction in each source database:
- KEGG R05432: 2 Indanone + Oxygen + 2 NADPH + 2 H+ <=> 2 Dihydrocoumarin + 2 NADP+
- ModelSEED rxn03732 (R05432): 2 NADPH + O2 + 2 Indanone = 2 NADP + 2 H+ + 2 Dihydrocoumarin
